Organism: Streptococcus agalactiae serotype V (strain ATCC BAA-611 / 2603 V/R)

Sub-pathway: glutathione from L-cysteine and L-glutamate
Step 1 of 2: Glutathione biosynthesis bifunctional protein GshAB, gene gshAB (SAG1821), UniProt Q8DXM9, EC 6.3.2.2, 6.3.2.3
  L-cysteine + L-glutamate + ATP = gamma-L-glutamyl-L-cysteine + ADP + phosphate + H(+) [RHEA:13285]
  gamma-L-glutamyl-L-cysteine + glycine + ATP = glutathione + ADP + phosphate + H(+) [RHEA:13557]
  Cofactors: Mg(2+), Mn(2+)
  Regulation: Inhibited by L-buthionine-S-sulfoximine (L-S-BSO).
  Function: Synthesizes glutathione from L-glutamate and L-cysteine via gamma-L-glutamyl-L-cysteine.
  Evidence for the pathway: by sequence model
Step 2 of 2: Glutathione biosynthesis bifunctional protein GshAB, gene gshAB (SAG1821), UniProt Q8DXM9, EC 6.3.2.2, 6.3.2.3
  L-cysteine + L-glutamate + ATP = gamma-L-glutamyl-L-cysteine + ADP + phosphate + H(+) [RHEA:13285]
  gamma-L-glutamyl-L-cysteine + glycine + ATP = glutathione + ADP + phosphate + H(+) [RHEA:13557]
  Cofactors: Mg(2+), Mn(2+)
  Regulation: Inhibited by L-buthionine-S-sulfoximine (L-S-BSO).
  Function: Synthesizes glutathione from L-glutamate and L-cysteine via gamma-L-glutamyl-L-cysteine.
  Evidence for the pathway: by sequence model

Pathway: glutathione biosynthesis (sulfur metabolism) in Streptococcus agalactiae serotype V (strain ATCC BAA-611 / 2603 V/R).
